Pathway figure: Thyroid hormones, Wnt pathway, and miRNAs crosstalk
Paper: Thyroid Hormones Interaction With Immune Response, Inflammation and Non-thyroidal Illness Syndrome. Roberto De Luca, et al. Front Cell Dev Biol. 2020;8:614030. PMC7859329, FIGURE 2
Automatic matches of the figure's words to Homo sapiens gene names (unchecked): CTNNB1, DKK4, MED13, MIR208A

Caption: Thyroid hormones, Wnt pathway, and miRNAs crosstalk. (A) The T3–THRs–TREs complex upregulates DKK4, a tumor suppressor, which inhibits Wnt/β-catenin pathway. (B) Also, the T3–THRs–TREs complex increases miR-499 and downregulates calcineurin and miR208a, thus reducing apoptosis, cardiac hypertrophy, inflammation, and NTIS.
